Operon: patA
Species: Escherichia coli K-12 MG1655
Database: RegulonDB 14.5
Location: 3219494-3220873, forward strand
Promoter sequences: the transcription start is the capital letter

Genes in order:
1. patA (b3073): putrescine aminotransferase

Transcription units:
- patA, from promoter patAp (sigma38), start -36 from patA, sequence gtgtttatcccgattttcgcgatcgcagccggagtggcgcaatccctgcaatacttaaatCggtatcatgtgatacgcgag; activated by NtrC phosphorylated dimer, ppGpp. Weak evidence, PMID 12617754, 23531166, 21070640, 24906570.
- patA, from promoter patAp2 (sigma54), start -36 from patA, sequence gtgtttatcccgattttcgcgatcgcagccggagtggcgcaatccctgcaatacttaaatCggtatcatgtgatacgcgag; activated by NtrC phosphorylated dimer, ppGpp. Weak evidence, PMID 12617754, 23531166, 21070640, 24906570.
